Category: Hypercholesterolemia, Familial
Organism: Homo sapiens
Source: DisGeNet, disease

Members (39):
1. ABCA1, ABCG5, ABCG8, ACE, ANGPTL3, APOA1, APOA2, APOA4, APOB, APOC2, APOC3, APOE, CELSR2, CETP, CYP27A1, EPHX2, ESR1, F13A1, GCLM, GPIHBP1, HFE, LCAT, LDLR, LDLRAP1, LIPA, LIPC, LMF1, LPL, MTTP, MYLIP, NYNRIN, PON1, PON2, SAR1B, SCARB1, SLC22A1, SREBF2, ST3GAL4, STAP1